One subsystem of iND750, a genome-scale metabolic model of Saccharomyces cerevisiae S288C: 9 reactions and 9 genes.

1. Sulfate adenylyltransferase, EC 2.7.7.4
   ATP + H+ + Sulfate -> Adenosine 5'-phosphosulfate + Diphosphate  (cytosol)
   Genes: MET3
   Rhea 18135, 18134; KEGG R00529; MetaNetX MNXR104240

2. Adenylyl-sulfate kinase, EC 2.7.1.25
   Adenosine 5'-phosphosulfate + ATP -> ADP + H+ + 3'-Phosphoadenylyl sulfate  (cytosol)
   Genes: MET14
   Rhea 24155, 24152; KEGG R00509; MetaNetX MNXR95159

3. Phosphoadenylyl-sulfate reductase (thioredoxin), EC 1.8.4.8
   3'-Phosphoadenylyl sulfate + Reduced thioredoxin -> 2 H+ + Adenosine 3',5'-bisphosphate + Sulfite + Oxidized thioredoxin  (cytosol)
   Genes: MET16
   KEGG R02021; MetaNetX MNXR102376

4. 3',5'-bisphosphate nucleotidase, EC 3.1.3.7, 3.1.3.97
   H2O + Adenosine 3',5'-bisphosphate -> AMP + Phosphate  (cytosol)
   Genes: MET22
   Rhea 10041, 10040; KEGG R00188; MetaNetX MNXR96321

5. Sulfite reductase (NADPH2), EC 1.8.1.2
   5 H+ + 3 NADPH + Sulfite <-> 3 H2O + Hydrogen sulfide + 3 NADP+  (cytosol)
   Genes: MET5 or MET10
   Rhea 13802, 13803; KEGG R00858; MetaNetX MNXR104650

6. Cysteine synthase, EC 2.5.1.47, 2.5.1.65
   O-Acetyl-L-serine + Hydrogen sulfide -> Acetate + L-Cysteine + H+  (cytosol)
   Genes: MCY1
   Rhea 14829, 14831; KEGG R00897; MetaNetX MNXR97007

7. Cysteinyl-tRNA synthetase, EC 6.1.1.16, 6.1.1.15
   ATP + L-Cysteine + TRNA(Cys) -> AMP + L-Cysteinyl-tRNA(Cys) + Diphosphate  (cytosol)
   Genes: CRS1
   KEGG R03650; MetaNetX MNXR97018

8. Sulfate adenylyltransferase  ADP, EC 2.7.7.5
   ADP + H+ + Sulfate <-> Adenosine 5'-phosphosulfate + Phosphate  (cytosol)
   Genes: APA1
   Rhea 16530, 16532; KEGG R00530; MetaNetX MNXR104444

9. Serine O-acetyltransferase, EC 2.3.1.30
   Acetyl-CoA + L-Serine -> O-Acetyl-L-serine + CoA  (cytosol)
   Rhea 24560, 24563; KEGG R00586; MetaNetX MNXR104275

Genes: MET14, MET16, MET3, APA1, MET5, MET10, MET22, MCY1, CRS1

Subsystem: Cysteine Metabolism